Diethylstilbestrol
Coturnix japonica, Comparative Toxicogenomics Database, MeSH D004054

Diethylstilbestrol results in decreased expression of mRNA:
- CALB1, CYP11A1, SPP1 (PMID 18597071)

Diethylstilbestrol results in increased expression of mRNA:
- APOV1 (PMID 16704069)
- ZP1 (PMID 17188579)

Interactions in context:
- Diethylstilbestrol inhibits the reaction [Triiodothyronine binds to THRB protein] (PMID 13129501)
- Diethylstilbestrol inhibits the reaction [Triiodothyronine binds to TTR protein] (PMID 13129501)

Effects on cell and tissue processes:
- Diethylstilbestrol results in decreased male gonad development, in Testis (PMID 19391684)
- Diethylstilbestrol results in decreased oviduct development, in Oviducts (PMID 19391684)
